hydrogen production IV

Organisms with evidence: Pyrococcus furiosus, Solidesulfovibrio fructosivorans
Source: MetaCyc

Reactions in order:
1. NADP+ + H2 <=> NADPH + H+ (EC 1.12.1.3; 1.12.1.3-RXN)
   enzyme: hydrogenase [Pyrococcus furiosus], encoded by hydD (PF0893) + hydA (PF0894); activated by FAD
   enzyme: NADP-dependent hydrogenase [Desulfovibrio fructosovorans], encoded by hndA, hndB, hndC, hndD

Genes (6): hydD, hydA, hndA, hndB, hndC, hndD

Identifier: PWY-6765
Pathway class: Hydrogen Production
Expected taxonomic range: Archaea
